MNXR203016: reaction in the MetaNetX namespace

Reaction: L-alpha-aminoacyl-L-histidine (MNXM1561359) [side 1] = L-alpha-aminoacyl-L-histidine (MNXM1561359) [side 2]
Mass and charge balanced. Transport between compartments.
Compounds:
- L-alpha-aminoacyl-L-histidine (MNXM1561359; chebi:229967), C8H11N4O3*, charge 0, SMILES [*][C@H]([NH3+])C(=O)N[C@@H](CC1=CNC=N1)C(=O)[O-]

The same reaction in each source database:
- Rhea 79375: L-alpha-aminoacyl-L-histidine(out) = L-alpha-aminoacyl-L-histidine(in)
